LINC01634 (Homo sapiens): relations recorded in Comparative Toxicogenomics Database

LINC01634 is affected by benzo[a]pyrene [PMID 27901495].